Pathway: L-leucine biosynthesis
Organism: Campylobacter fetus subsp. fetus (strain 82-40)

Class: Amino-acid biosynthesis

Sub-pathway: L-leucine from 3-methyl-2-oxobutanoate
Step 1 of 4: 2-isopropylmalate synthase, gene leuA (CFF8240_1344), UniProt A0RQK7, EC 2.3.3.13
  3-methyl-2-oxobutanoate + acetyl-CoA + H2O = (2S)-2-isopropylmalate + CoA + H(+) [RHEA:21524]
  Cofactors: Mn(2+)
  Location: Cytoplasm
  Evidence for the pathway: by sequence model
Step 2 of 4: 3-isopropylmalate dehydratase large subunit, gene leuC (CFF8240_0195), UniProt A0RMG7, EC 4.2.1.33
  (2R,3S)-3-isopropylmalate = (2S)-2-isopropylmalate [RHEA:32287]
  Cofactors: [4Fe-4S] cluster
  Function: Catalyzes the isomerization between 2-isopropylmalate and 3-isopropylmalate, via the formation of 2-isopropylmaleate.
  Evidence for the pathway: by sequence model
